talarodiendione biosynthetic gene cluster (FunBGCs FBGC00185)

Organism: Talaromyces wortmannii ATCC 26942
Core enzymes: TC (Class1)

Genes, in cluster order
- tadA (UYM26527.1; 343 aa, -): terpene synthase TadA
- tadB (UYM26528.1; 512 aa, +): cytochrome P450 monooxygenase TadB

References: PMID 36262672, doi:10.3762/bjoc.18.144